Other reactions (part 19 of 36)

ModelSEED model template for mycobacteria. Each reaction is followed by the functional roles that bring it into a model.

Acetyl-CoA + Beta-D-Galactosides <=> CoA + 6-Acetyl-Beta-D-Galactosides (rxn19743; gapfilling)
2 H2O + D-Galactosyl-12-diacyl-glycerols <=> Galactosylglycerol + 2 Carboxylates (rxn19744; gapfilling)
2 D-Galactosyl-12-diacyl-glycerols <=> ACYL1-6GALBETA1-3ACYL2GRO + MONO-BETA-D-GALACTOSYLACYLGLYCEROL (rxn19745; gapfilling)
L-Galactono-1,4-lactone + 2 Cytochromes-C-Oxidized <=> L-Ascorbate + 3 H+ + 2 Cytochromes-C-Reduced (rxn19746; gapfilling)
GUANOSINE_DIPHOSPHATE_FUCOSE + Lactotetraosylceramides <=> GDP + H+ + III2-a-Fucosyllactotetraosylceramides (rxn19748; gapfilling)
B-D-Gal-14-B-D-NAcGln-Glglycopeptides + GUANOSINE_DIPHOSPHATE_FUCOSE <=> GDP + H+ + CPD-8594 (rxn19749; gapfilling)
H2O + A-GALACTOSYLCERAMIDE <=> beta D-Galactose + Ceramides (rxn19750; gapfilling)
3-phosphoadenylylsulfate + A-GALACTOSYLCERAMIDE <=> Adenosine 3-5-bisphosphate + H+ + Sulfatide (rxn19751; gapfilling)
D-Galactose 1-phosphate + UDP-GLUCOSE <=> UDP-galactose + Glucose-1-phosphate (rxn19753; gapfilling)
5-L-GLUTAMYL-L-AMINO-ACID <=> 5-Oxoproline + L-2-AMINO-ACID (rxn19757; gapfilling)
5-L-GLUTAMYL-PEPTIDE + Amino-Acids-20 <=> 5-L-GLUTAMYL-L-AMINO-ACID + Peptides (rxn19758; gapfilling)
UDP-galactose + CPD-1100 <=> UDP + H+ + CPD-7188 (rxn19760; gapfilling)
Phosphate + Glyceraldehyde3-phosphate + NAD-P-OR-NOP <=> H+ + 1,3-Bisphospho-D-glycerate + NADH-P-OR-NOP (rxn19761; gapfilling)
Glycine + H+ + PROTEIN-LIPOYLLYSINE <=> CO2 + AMINOMETHYLDIHYDROLIPOYL-GCVH (rxn19764; gapfilling)
Tetrahydrofolate + AMINOMETHYLDIHYDROLIPOYL-GCVH <=> NH3 + 5-10-Methylenetetrahydrofolate + DIHYDROLIPOYL-GCVH (rxn19766; gapfilling)
H2O + GDP-mannose => GDP + H+ + MANNOSE (rxn19770; gapfilling)
GDP + Red-Thioredoxin => H2O + dGDP + Ox-Thioredoxin (rxn19771; gapfilling)
ATP + H2CO3 + trans-Geranyl-CoA <=> ADP + Phosphate + H+ + Isohexenyl-glutaconyl-CoA (rxn19772; gapfilling)
UDP-N-acetylglucosamine + di-trans,poly-cis-Undecaprenyl phosphate <=> UMP + Undecaprenyl diphospho N-acetyl-glucosamine (rxn19774; gapfilling)
UTP + H+ + Glucose-1-phosphate <=> PPi + UDP-GLUCOSE (rxn19777; gapfilling)
beta-D-Glucose + Ubiquinones <=> Gluconolactone + Ubiquinols (rxn19778; gapfilling)
beta-D-Glucose <=> D-Fructose (rxn19794; gapfilling)
GLCN + Acceptor <=> 2-Dehydro-D-gluconate + Donor-H2 (rxn19795; gapfilling)
GLCN + NAD-P-OR-NOP <=> H+ + 5-Dehydrogluconate + NADH-P-OR-NOP (rxn19797; gapfilling)
ATP + GLUM => ADP + H+ + D-Glucosamine phosphate (rxn19800; gapfilling)
Acetyl-CoA + GLUM <=> CoA + H+ + N-Acetyl-D-glucosamine (rxn19801; gapfilling)
beta-D-Glucose + NAD-P-OR-NOP <=> H+ + Gluconolactone + NADH-P-OR-NOP (rxn19810; gapfilling)
H2O + Glucose-1-phosphate <=> Phosphate + D-Glucose (rxn19811; gapfilling)
2 Glucose-1-phosphate <=> beta-D-Glucose + D-glucose-1,6-biphosphate (rxn19813; gapfilling)
beta-D-Glucose + Acceptor <=> Gluconolactone + Donor-H2 (rxn19815; gapfilling)
Sucrose + Acceptor <=> 3-Ketosucrose + Donor-H2 (rxn19816; gapfilling)
H2O + Glucosyl-Cermaides <=> beta-D-Glucose + Ceramides (rxn19817; gapfilling)
GLUCURONATE <=> FRUCTURONATE (rxn19820; gapfilling)
ATP + GLUCURONATE => ADP + H+ + 1-Phospho-alpha-D-glucuronate (rxn19822; gapfilling)
PPi + AMP + H+ + Charged-GLT-tRNAs => ATP + L-Glutamate + GLT-tRNAs (rxn19824; gapfilling)
H2O + L-Glutamate + NAD-P-OR-NOP <=> NH3 + 2-Oxoglutarate + H+ + NADH-P-OR-NOP (rxn19826; gapfilling)
2 L-Glutamate + 2 Oxidized-ferredoxins <=> 2-Oxoglutarate + L-Glutamine + 2 H+ + 2 Reduced-ferredoxins (rxn19828; gapfilling)
ATP + L-Glutamine + GLN-tRNAs <=> PPi + AMP + H+ + Charged-GLN-tRNAs (rxn19832; gapfilling)
L-Glutamine + ACYL-COA <=> CoA + H+ + CPD-427 (rxn19833; gapfilling)
2 H+ + 2 e- + Ox-Glutaredoxins <=> Red-Glutaredoxins (rxn19838; gapfilling)
Glutaryl-CoA + ETF-Oxidized <=> Glutaconyl-1-CoA + ETF-Reduced (rxn19839; gapfilling)
H+ + Glutaryl-CoA + ETF-Oxidized <=> CO2 + Crotonyl-CoA + ETF-Reduced (rxn19840; gapfilling)
NADPH + 2 H+ + Charged-GLT-tRNAs => NADP + L-Glutamate1-semialdehyde + GLT-tRNAs (rxn19846; gapfilling)
Glycerol-3-phosphate + NAD-P-OR-NOP <=> H+ + Glycerone-phosphate + NADH-P-OR-NOP (rxn19848; gapfilling)
Glycerol + Acceptor <=> Glycerone + Donor-H2 (rxn19851; gapfilling)
O2 + 1-Alkyl-sn-glycerol + TETRA-H-BIOPTERIN => H2O + 1-Hydroxyalkyl-sn-glycerol + BIOPTERIN (rxn19852; gapfilling)
ATP + Glycine + GLY-tRNAs <=> PPi + AMP + H+ + Charged-GLY-tRNAs (rxn19854; gapfilling)
H2O + Glycine + 2 Cytochromes-C-Oxidized => NH3 + Glyoxalate + 2 H+ + 2 Cytochromes-C-Reduced (rxn19856; gapfilling)
Glycine + ACYL-COA <=> CoA + H+ + CPD-426 (rxn19857; gapfilling)
GLYCOGENIN + UDP-GLUCOSE <=> UDP + H+ + GLUCOSYL-GLYCOGENIN (rxn19861; gapfilling)
Glycolate + Acceptor <=> Glyoxalate + Donor-H2 (rxn19863; gapfilling)
Phosphate + Glycogens <=> Glucose-1-phosphate + CPD0-971 (rxn19864; gapfilling)
Palmitoyl-CoA + Glycoproteins <=> H2O + CoA + N-palmitoylglycoproteins (rxn19865; gapfilling)
H2O + D-Glucosaminylphosphatidylinositol <=> 2 H+ + 1-O-(2-Amino-2-deoxy-alpha-D-glucopyranosyl)-1D-myo-inositol + L-PHOSPHATIDATE (rxn19866; gapfilling)
Phosphate + Glycogens => Glucose-1-phosphate + Maltotetraose (rxn19869; gapfilling)
ATP + Glutamine-synthases <=> PPi + Adenylyl-glutamine-synthases (rxn19873; gapfilling)
H2O + GSH + L-Selenocysteine <=> Sulfate + 3 H+ + S-Glutathionyl-L-cysteine (rxn19874; gapfilling)
Phosphate + Adenylyl-glutamine-synthases <=> ADP + Glutamine-synthases (rxn19875; gapfilling)
S + H2 <=> H+ + H2S (rxn19879; gapfilling)
ATP + L-Histidine + HIS-tRNAs <=> PPi + AMP + 2 H+ + Charged-HIS-tRNAs (rxn19894; gapfilling)
Acetyl-CoA + L-Histidine => CoA + H+ + N-acetyl-L-histidine (rxn19895; gapfilling)
Acetyl-CoA + Histones <=> CoA + Acetylated-histones (rxn19897; gapfilling)
Homocysteine + 5-Methyltetrahydropteroyltri-L-glutamate <=> L-Methionine + tetrahydropteroyl tri-L-glutamate (rxn19900; gapfilling)
L-Homoserine => NH3 + 2-Oxobutyrate (rxn19903; gapfilling)
L-Homoserine + NAD-P-OR-NOP <=> H+ + L-Aspartate4-semialdehyde + NADH-P-OR-NOP (rxn19904; gapfilling)
H2O + Glyoxalate + Propionyl-CoA => CoA + H+ + 2-HYDROXYGLUTARIC_ACID (rxn19907; gapfilling)
H2 + Oxidized-ferredoxins => 2 H+ + Reduced-ferredoxins (rxn19908; gapfilling)
3 H2O + Trithionate + Acceptor <=> 3 Sulfite + Donor-H2 (rxn19910; gapfilling)
13(S)-HPODE => 12-Oxo-9(Z)-dodecenoic acid + hexanal (rxn19911; gapfilling)
2 H+ + (9Z,11E,14Z)-(13S)-hydroperoxyoctadeca-(9,11,14)-trienoate <=> H2O + 13(S)-EOD (rxn19913; gapfilling)
13-Hydroxydocosanoate + UDP-GLUCOSE <=> UDP + H+ + 13-beta-D-Glucosyloxydocosanoate (rxn19914; gapfilling)
GTP + 5-HYDROXY-L-LYSINE => GDP + H+ + 5-Phosphonooxy-L-lysine (rxn19916; gapfilling)
(S)-4-Hydroxymandelonitrile <=> HCN + p-Hydroxybenzaldehyde (rxn19917; gapfilling)
O2 + 2 trans-4-Hydroxy-L-proline => 2 H2O + 2 H+ + 2 3-Hydroxy-L-1-pyrroline-5-carboxylate (rxn19918; gapfilling)
Glycerate + NAD-P-OR-NOP <=> H+ + Hydroxypyruvate + NADH-P-OR-NOP (rxn19919; gapfilling)
3 H+ + Malonyl-CoA + strcoa + 2 NADH-P-OR-NOP <=> H2O + CoA + CO2 + Icosanoyl-CoA + 2 NAD-P-OR-NOP (rxn19921; gapfilling)
H2O + L-Isoleucine => NH3 + 2 H+ + 3MOP (rxn19922; gapfilling)
H2O + Inosine <=> HYXN + RIBOSE (rxn19932; gapfilling)
Fe+3 + Cytochromes-C-Reduced => Fe+2 + Cytochromes-C-Oxidized (rxn19937; gapfilling)
Maltodextrins <=> Maltotetraose (rxn19938; gapfilling)
Isoflavones + UDP-GLUCOSE <=> UDP + Isoflavone-7-O-B-D-glucosides (rxn19947; gapfilling)
ATP + L-Isoleucine + ILE-tRNAs <=> PPi + AMP + H+ + Charged-ILE-tRNAs (rxn19948; gapfilling)
CoA + BCAA-dehydrogenase-3MB-DH-lipoyl => Isovaleryl-CoA + BCAA-dehydrogenase-DH-lipoyl (rxn19952; gapfilling)
H2O + Isopentenyldiphosphate + NAD-P-OR-NOP <=> H+ + 1-Hydroxy-2-methyl-2-butenyl 4-diphosphate + NADH-P-OR-NOP (rxn19954; gapfilling)
3-phosphoadenylylsulfate + KERATAN <=> Adenosine 3-5-bisphosphate + KERATAN-6-SULFATE (rxn19960; gapfilling)
Acetyl-CoA + Saturated-Fatty-Acyl-CoA <=> CoA + 3-KETOACYL-COA (rxn19961; gapfilling)
NADP + alpha-D-Glucose <=> NADPH + H+ + 3-dehydro-alpha-D-glucose (rxn19990; gapfilling)
ATP + beta-D-Fructose => ADP + H+ + D-fructose-1-phosphate (rxn19991; gapfilling)
CO2 + BCAA-dehydrogenase-3MB-DH-lipoyl => H+ + 4MOP + BCAA-dehydrogenase-lipoyl (rxn19992; gapfilling)
H2O + Kynurenine => L-Alanine + H+ + Anthranilate (rxn19993; gapfilling)
NADPH + O2 + H+ + Kynurenine => H2O + NADP + 3-Hydroxykynurenine (rxn19994; gapfilling)
O2 + Kynurenate + Donor-H2 <=> 7,8-Dihydro-7,8-dihydroxykynurenate + Acceptor (rxn19996; gapfilling)
L-Cysteine + HCN <=> H+ + H2S + L-3-Cyanoalanine (rxn19997; gapfilling)
H2O + NAD + L-Amino-Acids <=> NADH + NH3 + H+ + 2-Oxo-carboxylates (rxn19998; gapfilling)
H2O + O2 + Amino-Acids-20 <=> NH3 + H2O2 + 2-Oxo-carboxylates (rxn19999; gapfilling)
ATP + L-ARABINOSE => ADP + H+ + beta-L-Arabinose 1-phosphate (rxn20000; gapfilling)
L-Arabinonate => H2O + 2-dehydro-3-deoxy-L-arabinonate (rxn20001; gapfilling)
NAD + L-ARABINOSE <=> NADH + H+ + L-Arabinono-1,4-lactone (rxn20002; gapfilling)
O2 + L-Gulonolactone => H2O2 + L-xylo-hex-3-ulono-1,4-lactone (rxn20008; gapfilling)
L-Lactate + 2 Cytochromes-C-Oxidized <=> Pyruvate + 2 H+ + 2 Cytochromes-C-Reduced (rxn20010; gapfilling)
L-Lactate + Acceptor <=> Pyruvate + Donor-H2 (rxn20011; gapfilling)
H2O + 2-Oxosuccinamate => NH3 + Oxaloacetate (rxn20013; gapfilling)
L-Pipecolate + Acceptor <=> H+ + delta1-Piperideine-6-L-carboxylate + Donor-H2 (rxn20014; gapfilling)
NAD + Threonate <=> NADH + H+ + 3-dehydro-L-threonate (rxn20017; gapfilling)
Propionyl-CoA + D-Lactate <=> Propionate + D-lactoyl-CoA (rxn20020; gapfilling)
LACT + Acceptor <=> 3-Ketolactose + Donor-H2 (rxn20021; gapfilling)
H+ + LACT + Protein-3-phospho-L-histidines <=> Lactose-6-phosphate + Protein-Histidines (rxn20022; gapfilling)
D-lactoyl-CoA <=> H2O + Acrylyl-CoA (rxn20023; gapfilling)
ATP + L-Leucine + LEU-tRNAs <=> PPi + AMP + H+ + Charged-LEU-tRNAs (rxn20029; gapfilling)
Charged-LEU-tRNAs + General-Protein-Substrates <=> L-leucyl-protein + tRNA-Holder (rxn20030; gapfilling)
Sucrose + Levan n <=> beta-D-Glucose + 6,6-kestotetraose (rxn20032; gapfilling)
2 GSH + 2,5-DCHQ <=> H+ + Cl- + Oxidized glutathione + Chloroquinol (rxn20043; gapfilling)
O2 + Chloroquinol => H+ + 5-chlorocarbonyl-4-hydroxy-penta-2,4-dienate (rxn20044; gapfilling)
ATP + CoA + Linolenate => PPi + AMP + alpha-Linolenoyl-CoA (rxn20045; gapfilling)
H2O + Triacylglycerols <=> 1,2-Diacyl-sn-glycerol + Carboxylates (rxn20047; gapfilling)
H2O + Tributyrin <=> H+ + Butyrate + 1,2-dibutyrin (rxn20048; gapfilling)
ACYL-COA + ETF-Oxidized <=> D2-ENOYL-COA + ETF-Reduced (rxn20050; gapfilling)
H2O + 2 NAD + Long-chain-alcohols <=> 2 NADH + 3 H+ + Long-Chain-Carboxylates (rxn20051; gapfilling)
O2 + Long-chain-alcohols <=> H2O2 + Long-Chain-Aldehydes (rxn20052; gapfilling)
H2O + NAD + Long-Chain-Aldehydes <=> NADH + 2 H+ + Long-Chain-Carboxylates (rxn20053; gapfilling)
NADP + CoA + Long-Chain-Aldehydes <=> NADPH + H+ + Fatty-Acyl-CoA (rxn20054; gapfilling)
Acetyl-CoA + L-Lysine => CoA + H+ + N6-acetyl-L-lysine (rxn20056; gapfilling)
ATP + L-Lysine + LYS-tRNAs <=> PPi + AMP + H+ + Charged-LYS-tRNAs (rxn20058; gapfilling)
NAD + L-Lysine => NADH + NH3 + 2 H+ + delta1-Piperideine-6-L-carboxylate (rxn20059; gapfilling)
L-Lysine + Acetylphosphate <=> Phosphate + H+ + N6-acetyl-L-lysine (rxn20060; gapfilling)
2-Acylglycero-Phosphocholines <=> 2-Lysophosphatidylcholines (rxn20062; gapfilling)
H2O + 2-Acylglycero-Phosphocholines <=> Glycerophosphocholine + Carboxylates (rxn20063; gapfilling)
H+ + Charged-LYS-tRNAs + L-1-PHOSPHATIDYL-GLYCEROL <=> 3-Phosphatidyl-1'-(3'-O-L-lysyl)glycerol + LYS-tRNAs (rxn20065; gapfilling)
L-Malate + Quinones <=> Oxaloacetate + Reduced-Quinones (rxn20069; gapfilling)
H2O + 3-Oxopropanoate + NAD-P-OR-NOP <=> 2 H+ + Malonate + NADH-P-OR-NOP (rxn20160; gapfilling)
H2O + Maltose => 2 beta-D-Glucose (rxn20163; gapfilling)
H2O + Maltotetraose => beta-D-Glucose + Amylotriose (rxn20164; gapfilling)
Phosphate + Maltose => beta-D-Glucose + beta-D-Glucose 1-phosphate (rxn20166; gapfilling)
NADP + D-Mannitol <=> NADPH + H+ + D-Fructose (rxn20173; gapfilling)
NAD + D-Mannitol <=> NADH + H+ + D-Fructose (rxn20174; gapfilling)
D-Mannitol + Cytochromes-C-Oxidized => 2 H+ + D-Fructose + Cytochromes-C-Reduced (rxn20175; gapfilling)
ATP + MANNOSE => ADP + H+ + D-mannose-6-phosphate (rxn20176; gapfilling)
MANNOSE <=> D-Fructose (rxn20180; gapfilling)
CoA + BCAA-dehydrogenase-2MB-DH-lipoyl => 2-Methylbutyryl-CoA + BCAA-dehydrogenase-DH-lipoyl (rxn20183; gapfilling)
H2O + methenyl-tetrahydrosarcinapterin <=> H+ + 5-formyl-H4SPT (rxn20184; gapfilling)
H2O + protein-L-glutamate-O4-methyl-ester <=> H+ + Methanol + Protein-Glutamates (rxn20185; gapfilling)
Cytochromes-B + Red-Menaquinol-8-Oxidoreductases <=> Cytochromes-B-Reduced + Ox-Menaquinone-8-Oxidoreductases (rxn20186; gapfilling)
5-Methyl-H4SPT + Oxidized-Factor-F420 <=> 5,10-Methylene-H4SPT + Reduced-Factor-F420 (rxn20187; gapfilling)
O2 + H+ + Methane + NADH-P-OR-NOP <=> H2O + Methanol + NAD-P-OR-NOP (rxn20189; gapfilling)
Tetrahydrofolate + Methylated-corrinoid-Fe-S-Proteins <=> 5-Methyltetrahydrofolate + Corrinoid-Fe-S-proteins (rxn20191; gapfilling)
5-Methyl-H4MPT + Oxidized-Factor-F420 <=> 5,10-Methylenetetrahydromethanopterin + Reduced-Factor-F420 (rxn20192; gapfilling)
ATP + L-Methionine + MET-tRNAs <=> PPi + AMP + H+ + Charged-MET-tRNAs (rxn20194; gapfilling)
10-Formyltetrahydrofolate + L-methionyl-tRNAfmet <=> H+ + Tetrahydrofolate + N-formyl-L-methionyl-tRNAfmet (rxn20195; gapfilling)
Methanol + tetrahydrosarcinapterin <=> H2O + 5-Methyl-H4SPT (rxn20196; gapfilling)
H2O + N-Methyl-L-glutamate + Acceptor <=> L-Glutamate + Formaldehyde + Donor-H2 (rxn20200; gapfilling)
CO2 + BCAA-dehydrogenase-2MB-DH-lipoyl => H+ + 3MOP + BCAA-dehydrogenase-lipoyl (rxn20203; gapfilling)
8 H+ + N2 + Reduced-nitrogen-reductases <=> 2 NH3 + H2 + Oxidized-nitrogen-reductases (rxn20205; gapfilling)
GTP + CPD-8630 <=> PPi + H+ + CPD-8631 (rxn20213; gapfilling)
H+ + 5,10-Methylene-H4SPT + Oxidized-Factor-F420 <=> methenyl-tetrahydrosarcinapterin + Reduced-Factor-F420 (rxn20214; gapfilling)
Methyl CoM + tetrahydrosarcinapterin <=> CoM + 5-Methyl-H4SPT (rxn20216; gapfilling)
2 NADPH + 2 H+ + L-methylmalonyl-CoA + ACYL-COA <=> 2 NADP + CoA + CO2 + CPD-432 (rxn20218; gapfilling)
D-glucose-6-phosphate <=> Inositol 3-phosphate (rxn20219; gapfilling)
NAD + L-Inositol <=> NADH + H+ + 1-Keto-D-chiro-inositol (rxn20220; gapfilling)
O2 + L-Inositol => H2O + H+ + GLUCURONATE (rxn20221; gapfilling)
1-Keto-D-chiro-inositol => H2O + DKDI (rxn20222; gapfilling)
Lauroyl-KDO2-lipid IV(A) + Myristoyl-ACPs <=> kdo2-lipid a + ACP (rxn20223; gapfilling)
KDO2-(palmitoleoyl)-lipid IVA + Myristoyl-ACPs <=> ACP + cold adapted KDO(2)-lipid (A) (rxn20225; gapfilling)
H2O + N-Acetyl-D-glucosamine <=> Acetate + GLUM (rxn20227; gapfilling)
H2O + NAD + N-acetyl-alpha-D-glucosamine <=> NADH + 2 H+ + N-Acetyl-D-glucosaminate (rxn20228; gapfilling)
O2 + Neu5Ac + Donor-H2 <=> H2O + NeuNGc + Acceptor (rxn20229; gapfilling)
H2O + Phosphoenolpyruvate + N-acetyl-beta-D-mannosamine => Phosphate + Neu5Ac (rxn20230; gapfilling)
NAD + CPD-1109 <=> NADH + H+ + CPD-154 (rxn20232; gapfilling)
ATP + CPD-1109 <=> ADP + H+ + CPD-841 (rxn20233; gapfilling)
H2O + CPD-624 <=> Phosphate + CPD-1119 (rxn20234; gapfilling)
H2O + N-formyl-L-glutamate <=> L-Glutamate + Formate (rxn20235; gapfilling)
H2O + N-sulfo-D-glucosamine => Sulfate + GLUM (rxn20237; gapfilling)
UDP-N-acetylglucosamine + Undecaprenyl-diphospho-N-acetylmuramoyl-L-alanyl-D-glutamyl-meso-2-6-diaminopimeloyl-D-alanyl-D-alanine <=> UDP + H+ + GlcNAc-(1->4)-MurNAc-pentapeptide-diphosphoundecaprenol (rxn20238; gapfilling)
NADH + H+ + Ubiquinones <=> NAD + Ubiquinols (rxn20240; gapfilling)
NADH + H+ + Menadione => NAD + Menadiol (rxn20262; gapfilling)
ATP + N-acetyl-beta-D-mannosamine => ADP + H+ + N-Acetylmannosamine 6-phosphate (rxn20272; gapfilling)
H2O + Niacin + Oxidized-cytochromes <=> 2 H+ + 6-Hydroxynicotinate + Reduced-cytochromes (rxn20273; gapfilling)
Niacin + UDP-GLUCOSE <=> UDP + N-Glucosylnicotinate (rxn20275; gapfilling)
H2O + Nicotine + Acceptor <=> (S)-6-Hydroxynicotine + Donor-H2 (rxn20276; gapfilling)
Nitrate + Reduced-cytochromes <=> Nitrite + Oxidized-cytochromes (rxn20277; gapfilling)
H2O + Nitrite + NAD-P-OR-NOP <=> 2 H+ + Nitrate + NADH-P-OR-NOP (rxn20279; gapfilling)
H2O + Nitrite + Acceptor <=> Nitrate + Donor-H2 (rxn20280; gapfilling)
H2O + Nitrous oxide + 2 Cytochromes-C-Oxidized <=> 2 H+ + 2 NO + 2 Cytochromes-C-Reduced (rxn20282; gapfilling)
H2O + 3-cyanopyridine <=> Nicotinamide (rxn20285; gapfilling)
H+ + Nitrite + Cytochromes-C-Reduced => H2O + NO + Cytochromes-C-Oxidized (rxn20286; gapfilling)
H2O + ATP + 7 H+ + N2 + 6 Reduced-flavodoxins => ADP + Phosphate + 2 NH3 + 6 Oxidized-flavodoxins (rxn20288; gapfilling)
16 H2O + 16 ATP + N2 + 8 Reduced-ferredoxins => 16 ADP + 16 Phosphate + 2 NH3 + 6 H+ + H2 + 8 Oxidized-ferredoxins (rxn20289; gapfilling)
H+ + NADH-P-OR-NOP + Quinones <=> NAD-P-OR-NOP + Reduced-Quinones (rxn20291; gapfilling)
ATP + Ribonucleoside-Diphosphates <=> ADP + Ribonucleoside-Triphosphates (rxn20458; gapfilling)
H2O + Nucleoside-Diphosphates <=> Phosphate + 2 H+ + Nucleoside-Monophosphates (rxn20462; gapfilling)
ATP + H+ + Nucleoside-Monophosphates <=> ADP + Nucleoside-Diphosphates (rxn20463; gapfilling)
Deoxy-Ribonucleosides + Nucleotides <=> Deoxy-Ribonucleoside-Monophosphates + Nucleosides (rxn20464; gapfilling)
H2O + Dinucleotide-Nucleic-Acid <=> 2 H+ + 2 Nucleoside-Monophosphates (rxn20467; gapfilling)
ATP + Nucleoside-Monophosphates <=> AMP + 5'-Phosphonucleoside 3'-diphosphate (rxn20468; gapfilling)
O2 + 2 o-Aminophenol + Acceptor <=> 2 H2O + Isophenoxazine + Donor-H2 (rxn20469; gapfilling)
O2 + 2-Octaprenyl3-methyl-6-methoxy- 1,4-benzoquinol + Donor-H2 <=> H2O + 2-Octaprenyl-3-methyl-5-hydroxy-6-methoxy-1,4-benzoquinone + Acceptor (rxn20472; gapfilling)
H2O + Benzoyl-CoA + Oxidized-ferredoxins <=> 2 H+ + 4-Hydroxybenzoyl-CoA + Reduced-ferredoxins (rxn20482; gapfilling)
D-3-HYDROXYACYL-COA <=> L-3-HYDROXYACYL-COA (rxn20483; gapfilling)
4-(4-Deoxy-alpha-D-gluc-4-enuronosyl)-D-galacturonate => 2 5-keto-4-deoxyuronate (rxn20491; gapfilling)
Ornithine + 2-Oxo-carboxylates <=> L-Glutamate5-semialdehyde + Amino-Acids-20 (rxn20494; gapfilling)
Ornithine <=> NH3 + L-Proline (rxn20495; gapfilling)
Acetone + pyruvic oxime <=> Pyruvate + Acetoxime (rxn20497; gapfilling)
kdo2-lipid iva + Palmitoleoyl-ACPs <=> ACP + KDO2-(palmitoleoyl)-lipid IVA (rxn20500; gapfilling)
Phosphate + Oxaloacetate <=> Phosphoenolpyruvate + H2CO3 (rxn20508; gapfilling)
Acetyl-CoA + Peptides <=> CoA + N-ACETYLPEPTIDE (rxn20510; gapfilling)
O2 + 2-Oxoglutarate + Protein-L-Aspartates <=> CO2 + Succinate + Peptide-3-hydroxy-L-Aspartates (rxn20511; gapfilling)
O2 + L-Ascorbate + Protein-Glycines <=> H2O + Dehydroascorbate + CPD-8528 (rxn20516; gapfilling)
L-1-PHOSPHATIDYL-GLYCEROL + MDO-D-Glucoses <=> 1,2-Diacyl-sn-glycerol + MDO-6-Glycerophospho-D-Glucoses (rxn20524; gapfilling)
H2O + L-1-PHOSPHATIDYL-GLYCEROL-P <=> Phosphate + L-1-PHOSPHATIDYL-GLYCEROL (rxn20526; gapfilling)
H2O + phosphatidylglycerophosphate (1-18:1(9Z), 2-16:1) <=> Phosphate + 1-18:1-2-16:0-phosphatidylglycerol (rxn20527; gapfilling)
2 H2O + Phenylacetyl-CoA + Acceptor <=> CoA + 3 H+ + Benzoylformate + Donor-H2 (rxn20531; gapfilling)
CoA + H+ + Benzoylformate + Acceptor <=> CO2 + Benzoyl-CoA + Donor-H2 (rxn20534; gapfilling)
Aryl-Alcohol + UDP-GLUCOSE <=> UDP + Aryl-beta-D-Glucosides (rxn20535; gapfilling)
Phosphate + Phenol <=> H2O + Phenylphosphate (rxn20536; gapfilling)
ATP + L-Phenylalanine + PHE-tRNAs <=> PPi + AMP + 2 H+ + Charged-PHE-tRNAs (rxn20537; gapfilling)
O2 + L-Phenylalanine + TETRA-H-BIOPTERIN => L-Tyrosine + 4alpha-hydroxy-5,6,7,8-tetrahydrobiopterin (rxn20538; gapfilling)
H2O + Lecithin <=> H+ + Choline + L-PHOSPHATIDATE (rxn20542; gapfilling)
ATP + isocitrate-dehydrogenase <=> ADP + Iso-Cit (rxn20545; gapfilling)
Glycerol-3-phosphate + CDPDIACYLGLYCEROL <=> CMP + H+ + L-1-PHOSPHATIDYL-GLYCEROL-P (rxn20547; gapfilling)
Glycerol-3-phosphate + CDP-1,2-dipalmitoylglycerol => CMP + H+ + 1,2-dipalmitoyl-phosphatidylglycerol-phosphate (rxn20553; gapfilling)
H+ + L-1-PHOSPHATIDYL-SERINE <=> CO2 + L-1-PHOSPHATIDYL-ETHANOLAMINE (rxn20567; gapfilling)
L-Serine + CDPDIACYLGLYCEROL <=> CMP + H+ + L-1-PHOSPHATIDYL-SERINE (rxn20569; gapfilling)
H2O + L-PHOSPHATIDATE <=> Phosphate + 1,2-Diacyl-sn-glycerol (rxn20571; gapfilling)
H2O + dipalmitoyl phosphatidate <=> Phosphate + 1,2-dipalmitoylglycerol (rxn20572; gapfilling)
H2O + CPD-177 <=> Phosphate + L-1-phosphatidyl-inositols (rxn20577; gapfilling)
H2O + PHOSPHATIDYL-MYO-INOSITOL-45-BISPHOSPHA <=> Phosphate + CPD-1108 (rxn20580; gapfilling)
H2O + L-1-phosphatidyl-inositols <=> CPD-1115 + Carboxylates (rxn20582; gapfilling)
H2O + Lecithin <=> 2-Acylglycero-Phosphocholines + Fatty-Acids (rxn20584; gapfilling)
H2O + 1-16:0-2-18:2-phosphatidylcholine <=> H+ + Palmitate + 1-(9Z,12Z-octadecadienoyl)-sn-glycero-3-phosphocholine (rxn20585; gapfilling)
H2O + Lecithin <=> 2-Lysophosphatidylcholines + Fatty-Acids (rxn20588; gapfilling)
H2O + Lecithin <=> H+ + Phosphocholine + 1,2-Diacyl-sn-glycerol (rxn20590; gapfilling)
4 H2O + Phosphorylase-a <=> 4 Phosphate + Phosphorylase-b (rxn20593; gapfilling)
O2 + Alkyl-acyl-gly-P-EtOH-amines + Donor-H2 <=> 2 H2O + Acceptor + Alkyl-enyl-acyl-gly-P-EtOH-amines (rxn20594; gapfilling)
H2O + 5-Phosphopolynucleotides <=> Phosphate + Polynucleotide-Holder (rxn20603; gapfilling)
Acetyl-CoA + CPD-10464 <=> CoA + CPD-10465 (rxn20604; gapfilling)
2 GSH + Ox-Glutaredoxins <=> Oxidized glutathione + Red-Glutaredoxins (rxn20612; gapfilling)
2 GSH + Protein-Disulfides <=> Oxidized glutathione + Protein-Dithiols (rxn20613; gapfilling)
O2 + Progesterone + Donor-H2 <=> H2O + 11alpha-Hydroxyprogesterone + Acceptor (rxn20614; gapfilling)
ATP + L-Proline + PRO-tRNAs <=> PPi + AMP + 2 H+ + Charged-PRO-tRNAs (rxn20616; gapfilling)
ATP + NADPH + L-Glutamate + H+ <=> NADP + ADP + Phosphate + L-Glutamate5-semialdehyde (rxn20617; gapfilling)
Propionyl-CoA + ETF-Oxidized <=> Acrylyl-CoA + ETF-Reduced (rxn20618; gapfilling)
H2O + Protein-L-Arginines <=> NH3 + PROTEIN-L-CITRULLINE (rxn20621; gapfilling)
H2O + O2 + Protein-L-lysine <=> NH3 + H2O2 + CPD-8649 (rxn20622; gapfilling)
H2O + Protein-tyrosine-phosphates <=> Phosphate + Protein-Tyrosines (rxn20623; gapfilling)
3-phosphoadenylylsulfate + Protein-Tyrosines <=> Adenosine 3-5-bisphosphate + H+ + Protein-tyrosine-O-sulfates (rxn20624; gapfilling)
L-Glutamate + 2-Oxo-3-hydroxy-4-phosphobutanoate <=> 2-Oxoglutarate + 4-(Phosphonooxy)-L-threonine (rxn20631; gapfilling)
CoA + Pyruvate + Oxidized-flavodoxins => CO2 + Acetyl-CoA + H+ + Reduced-flavodoxins (rxn20639; gapfilling)
O2 + Pyrogallol => 2 H+ + (2Z)-5-oxohex-2-enedioate (rxn20645; gapfilling)
L-Proline + NAD-P-OR-NOP <=> 2 H+ + 1-Pyrroline-2-carboxylate + NADH-P-OR-NOP (rxn20646; gapfilling)
L-Proline + NAD-P-OR-NOP <=> 2 H+ + 1-Pyrroline-5-carboxylate + NADH-P-OR-NOP (rxn20650; gapfilling)
CoA + Pyruvate + Oxidized-ferredoxins => CO2 + Acetyl-CoA + H+ + Reduced-ferredoxins (rxn20651; gapfilling)
H+ + 2-Oxo-carboxylates <=> CO2 + Aldehydes (rxn20652; gapfilling)
NADPH + Quinones <=> NADP + Semiquinones (rxn20657; gapfilling)
O2 + L-Aspartate + Glycerone-phosphate => 2 H2O + Phosphate + H2O2 + H+ + Quinolinate (rxn20662; gapfilling)
Acetyl-CoA + (S)-5-Amino-3-oxohexanoate <=> Acetoacetate + 3-Aminobutanoyl-CoA (rxn20665; gapfilling)
L-Methionine + 2-Oxo-carboxylates <=> 4-methylthio 2-oxobutyrate + Amino-Acids-20 (rxn20668; gapfilling)
3 H2O + 2 S <=> 4 H+ + Sulfite + H2S (rxn20671; gapfilling)
Ureidoglycolate + NAD-P-OR-NOP <=> H+ + Oxalurate + NADH-P-OR-NOP (rxn20672; gapfilling)
H+ + H2S + ETR-Quinones <=> S + ETR-Quinols (rxn20673; gapfilling)
NADH + Cu2+ => NAD + H+ + Cu(I) (rxn20675; gapfilling)
Sulfite + Trithionate + Donor-H2 <=> H2S2O3 + Acceptor (rxn20677; gapfilling)
NADPH + H+ + 1,2,3-propanetriol 1,3-dinitrate <=> NADP + Nitrite + 1-mononitroglycerin (rxn20679; gapfilling)
NADPH + 3 H+ + 2 1,2,3-propanetriol 1,2-dinitrate <=> NADP + 2 Nitrite + 2-mononitroglycerol + 1-mononitroglycerin (rxn20681; gapfilling)
1-Octanol + Acceptor <=> 1-Octanal + Donor-H2 (rxn20682; gapfilling)
H2O + 7-mercaptoheptanoic acid => 3 H+ + H2S + 7-oxoheptanoic acid (rxn20684; gapfilling)
NAD + D-threo-Isocitric acid <=> NADH + H+ + Oxalosuccinate (rxn20685; gapfilling)
H+ + 2-(sulfomethyl)thiazolidine-4-carboxylic acid + Donor-H2 <=> sulfoethylcysteine + Acceptor (rxn20686; gapfilling)
O2 + H+ + 3-Hydroxybenzoyl-CoA => CoA + Gentisate (rxn20693; gapfilling)
3 H+ + Nitrate + Cytochromes-C-Reduced => H2O + Nitrite + Cytochromes-C-Oxidized (rxn20694; gapfilling)
O2 + 2 Sulfate + 6 H+ + 2 PbS <=> 2 H2O + 2 H2S + 2 Anglesite (rxn20697; gapfilling)
Cyclohexa-1,5-dienecarbonyl-CoA + Donor-H2 <=> Cyclohex-1-ene-1-carboxyl-CoA + Acceptor (rxn20701; gapfilling)
Cyclohexane-1-carboxyl-CoA + Acceptor <=> Cyclohex-1-ene-1-carboxyl-CoA + Donor-H2 (rxn20703; gapfilling)
Glyceraldehyde3-phosphate + Oxidized-ferredoxins => 3-Phosphoglycerate + Reduced-ferredoxins (rxn20705; gapfilling)
H2O + 2,4,6-trioxoheptanoate => Acetate + H+ + Acetylpyruvate (rxn20707; gapfilling)
H2O + Adenosyl cobinamide <=> Adenosylcobyric acid + 1-Aminopropan-2-ol (rxn20710; gapfilling)
Acceptor + 4-nitrobenzyl alcohol <=> 4-nitrobenzaldehyde + Donor-H2 (rxn20712; gapfilling)
H2O + NAD + 4-nitrobenzaldehyde <=> NADH + 2 H+ + 4-Nitrobenzoic acid (rxn20713; gapfilling)
2 H+ + 4-Nitrobenzoic acid + 2 NADH-P-OR-NOP <=> H2O + 4-hydroxylaminobenzoate + 2 NAD-P-OR-NOP (rxn20714; gapfilling)
N-acetyl-beta-D-mannosamine <=> N-Acetyl-beta-D-glucosamine (rxn20718; gapfilling)
H2O + NAD + Alcohols <=> NADH + H+ + Alkyl-Hydro-Peroxides (rxn20719; gapfilling)
NADH + O2 + H+ + 5-hydroxyadamantan-2-one <=> H2O + NAD + 1-hydroxy-4-oxahomoadamantan-5-one (rxn20721; gapfilling)
NADH + O2 + H+ + 4-oxahomoadamantan-5-one <=> H2O + NAD + 1-hydroxy-4-oxahomoadamantan-5-one (rxn20723; gapfilling)
H2O + Deethylatrazine <=> H+ + Cl- + 2-hydroxy-4-isopropylamino-6-amino-s-triazine (rxn20727; gapfilling)
H+ + monomethyl proline + Demethylated-methyl-acceptors <=> L-Proline + Methylated-methyl-acceptors (rxn20731; gapfilling)
H2O + Thiocyanate <=> H+ + H2S + Cyanate (rxn20733; gapfilling)
H+ + Chloroform <=> Cl- + Dichloromethane (rxn20735; gapfilling)
H+ + Dichloromethane <=> Cl- + Methyl chloride (rxn20736; gapfilling)
ATP + CoA + 2-Oxo-delta3-4,5,5-trimethylcyclopentenylacetate => PPi + AMP + 2-Oxo-delta3-4,5,5-trimethylcyclopentenylacetyl-CoA (rxn20741; gapfilling)
NADPH + O2 + H+ + 2-Oxo-delta3-4,5,5-trimethylcyclopentenylacetyl-CoA => H2O + NADP + 5-hydroxy-3,4,4-trimethyl-delta2-pimelyl-CoA-delta-lactone (rxn20742; gapfilling)
H+ + Phenylmercury acetate <=> Acetate + Hg2+ + Benzene (rxn20744; gapfilling)
Fumarate + Menaquinols <=> Succinate + Menaquinones (rxn20745; gapfilling)
4,4a-dihydroxy-dihydro-dibenzo-p-dioxin <=> 2,2',3-Trihydroxydiphenylether (rxn20766; gapfilling)
2 O2 + 2 NO + NADH-P-OR-NOP <=> H+ + 2 Nitrate + NAD-P-OR-NOP (rxn20769; gapfilling)
FAD + 2 H+ + 2 e- <=> FADH2 (rxn20770; gapfilling)
2 e- + FeS-Proteins <=> FeS-Proteins-Reduced (rxn20771; gapfilling)
H2O + NAD + CRPB-all-trans-Retinol <=> NADH + 4 H+ + Tretin M (rxn20773; gapfilling)
Retinol + ACYL-COA <=> CoA + All-trans-Retinyl-Esters (rxn20775; gapfilling)
L-Rhamnose <=> L-Rhamnulose (rxn20777; gapfilling)
ATP + RIBOSE => ADP + H+ + ribose-5-phosphate (rxn20780; gapfilling)
H2O + Deoxy-Ribonucleoside-Diphosphates + Ox-Thioredoxin <=> Red-Thioredoxin + Ribonucleoside-Diphosphates (rxn20781; gapfilling)
4 H+ + CDP + Oxidized-NrdH-Proteins => H2O + dCDP + Reduced-NrdH-Proteins (rxn20782; gapfilling)
2 H+ + Reduced-flavodoxins + Ribonucleoside-Triphosphates <=> H2O + Deoxy-Ribonucleoside-Triphosphates + Oxidized-flavodoxins (rxn20783; gapfilling)
H2O + NADP + RIBOSE <=> NADPH + 2 H+ + D-Ribonate (rxn20784; gapfilling)
RIBOSE <=> D-Ribulose (rxn20785; gapfilling)
ATP + Ribonucleotides <=> PPi + AMP (rxn20790; gapfilling)
ATP + L-Aspartate + O-ureidohomoserine => PPi + AMP + H+ + canavaninosuccinate (rxn20795; gapfilling)
Acetyl-CoA + UDP-4-amino-4,6-dideoxy-N-acetyl-beta-L-altrosamine => CoA + H+ + UDP-2,4-bis(acetylamino)-2,4,6-trideoxy-beta-L-altropyranose (rxn20797; gapfilling)
H2O + UDP-2,4-bis(acetylamino)-2,4,6-trideoxy-beta-L-altropyranose => UDP + H+ + 2,4-bis(acetylamino)-2,4,6-trideoxy-beta-L-altropyranose (rxn20798; gapfilling)
H2O + Phosphoenolpyruvate + 2,4-bis(acetylamino)-2,4,6-trideoxy-beta-L-altropyranose => Phosphate + Pseudaminic acid (rxn20799; gapfilling)
2-Amino-4-hydroxy-6-hydroxymethyl-7-8-dihydropteridinediphosphate + 4-(beta-D-ribofuranosyl)aminobenzene-5'-phosphate => PPi + 7,8-H2pterin-6-yl-methyl-4-(beta-D-ribofuranosyl)aminobenzene 5'-phosphate (rxn20800; gapfilling)
PRPP + 7,8-H2pterin-6-ylmethyl-l-(4-aminophenyl)-1-deoxy-D-ribitol <=> PPi + 7,8-H2pterin-6-ylmethyl-l-(4-aminophenyl)-1-deoxy-5-[1-alpha -D- ribofuranosyl 5-phosphate]-D-ribitol (rxn20803; gapfilling)
ATP + 7,8-H2pterin-6-ylmethyl-l-(4-aminophenyl)-1-deoxy-5-[1-alpha -D- ribofuranosyl 5-phosphate]-D-ribitol <=> AMP + 7,8-H2pterin-6-ylmethyl-l-(4-aminophenyl)-1-deoxy-5-[1-alpha -D- ribofuranosyl triphosphate]-D-ribitol (rxn20804; gapfilling)
(S)-2-Hydroxyglutarate + 7,8-H2pterin-6-ylmethyl-l-(4-aminophenyl)-1-deoxy-5-[1-alpha -D- ribofuranosyl triphosphate]-D-ribitol => PPi + demethylated 7,8-dihydromethanopterin (rxn20805; gapfilling)
S-Adenosyl-L-methionine + 3-oxooctanoyl-acp => H+ + 5-Methylthioadenosine + OOHL + ACP (rxn20811; gapfilling)
S-Adenosyl-L-methionine + 3-Oxohexanoyl-[acp] => H+ + 5-Methylthioadenosine + N-(3-Oxohexanoyl)homoserine lactone + ACP (rxn20812; gapfilling)
S-Adenosyl-L-methionine + Octanoyl-ACP => H+ + 5-Methylthioadenosine + ACP + AI-1-2 (Vibrio fischeri) (rxn20813; gapfilling)
S-Adenosyl-L-methionine + Beta-3-hydroxybutyryl-ACPs <=> H+ + 5-Methylthioadenosine + ACP + AI-1 (Vibrio harveyi) (rxn20814; gapfilling)
2 S-Adenosyl-L-methionine + demethylated 7,8-dihydromethanopterin => 2 S-Adenosyl-homocysteine + 7,8-Dihydromethanopterin (rxn20815; gapfilling)
7,8-Dihydromethanopterin + 2 Donor-H2 <=> 2 H+ + H4MPT + 2 Acceptor (rxn20816; gapfilling)
NH3 + H+ + 5-Dehydroquinate => 4 H2O + ABEE (rxn20819; gapfilling)
H2O + ADP ribose 1''-phosphate <=> Phosphate + ADPribose (rxn20820; gapfilling)
H2O + PHOSPHATIDYLINOSITOL-345-TRIPHOSPHATE <=> Phosphate + 1-PHOSPHATIDYL-1D-MYO-INOSITOL-34-BISPH (rxn20821; gapfilling)
ATP + L-seryl-SEC-tRNAs <=> ADP + O-phospho-L-seryl-tRNASecs (rxn20823; gapfilling)
2 H+ + Selenophosphate + O-phospho-L-seryl-tRNASecs <=> PPi + Charged-SEC-tRNAs (rxn20824; gapfilling)
H2O + N-(3-Oxohexanoyl)homoserine lactone <=> 3-Oxohexanoate + 2-Aminobutan-4-olide (rxn20825; gapfilling)
H2O + OOHL <=> 2-Aminobutan-4-olide + 3-oxooctanoate (rxn20826; gapfilling)
2-Oxopropanal + beta-D-Fructose 1,6-bisphosphate <=> Glyceraldehyde3-phosphate + 6-deoxy-5-ketofructose 1-phosphate (rxn20827; gapfilling)
enolaldehyde => 2-Oxopropanal (rxn20828; gapfilling)
H+ + Malonyl-CoA + Lignoceroyl-ACPs <=> CoA + CO2 + 3-oxo-cerotoyl-ACPs (rxn20830; gapfilling)
NADPH + H+ + 3-oxo-cerotoyl-ACPs <=> NADP + R-3-hydroxycerotoyl-ACPs (rxn20831; gapfilling)
R-3-hydroxycerotoyl-ACPs <=> H2O + Trans-D2-hexacos-2-enoyl-ACPs (rxn20832; gapfilling)
NADH + H+ + Trans-D2-hexacos-2-enoyl-ACPs <=> NAD + Cerotoyl-ACPs (rxn20833; gapfilling)
H2O + GTP => PPi + Formate + H+ + 7,8-dihydroneopterin 2',3'-cyclic phosphate (rxn20834; gapfilling)
L-Lactaldehyde + Oxidized-Factor-F420 <=> 2-Oxopropanal + Reduced-Factor-F420 (rxn20835; gapfilling)
Pyruvate + Formaldehyde + H+ => CO2 + Acetol (rxn20837; gapfilling)
H+ + 5-phosphomevalonate => H2O + CO2 + Isopentenyl phosphate (rxn20838; gapfilling)
O2 + 2 H+ + FADH2 + 2,4,6-Trichlorophenol <=> H2O + FAD + Cl- + 2,6-Dichlorohydroquinone (rxn20840; gapfilling)
O2 + H+ + FADH2 + 2,6-Dichlorohydroquinone <=> H2O + FAD + Cl- + 6-Chlorohydroxyquinol (rxn20841; gapfilling)
H2O + 5-chlorocarbonyl-4-hydroxy-penta-2,4-dienate <=> 2 H+ + Cl- + Maleylacetate (rxn20842; gapfilling)
Succinyl-CoA + 4-Methyl-3-oxoadipate <=> Succinate + 4-methyl-3-ketoadipyl-CoA (rxn20844; gapfilling)
Acetyl-CoA + (2S)-Methylsuccinyl-CoA <=> CoA + 4-methyl-3-ketoadipyl-CoA (rxn20845; gapfilling)
H+ + Cl- + 4-Carboxymethylenebut-2-en-4-olide <=> (+)-5-chloromuconolactone (rxn20846; gapfilling)
H+ + Cl- + 3-methyl-cis-dienelactone <=> 5-chloro-3-methyl-cis-dienelactone (rxn20847; gapfilling)
NAD + 2,4-dichlorotoluene dihydrodiol => NADH + H+ + 4,6-Dichloro-3-methylcatechol (rxn20851; gapfilling)
NAD + 2,5-dichlorotoluene dihydrodiol => NADH + H+ + 3,6-dichloro-4-methylcatechol (rxn20852; gapfilling)
NAD + 3,4-dichloro-6-methyl-cis-1,2-dihydro-1,2-dihydroxycyclohexa-3,5-diene => NADH + H+ + 3,4-dichloro-6-methylcatechol (rxn20853; gapfilling)
O2 + 3,6-dichloro-4-methylcatechol => 2 H+ + 2,5-dichloro-3-methyl-muconate (rxn20854; gapfilling)
O2 + 3,4-dichloro-6-methylcatechol => 2 H+ + 2,3-dichloro-5-methyl-muconate (rxn20855; gapfilling)
H+ + 2,5-dichloro-3-methyl-muconate <=> 2,5-dichloro-3-methyl-muconolactone (rxn20856; gapfilling)
2,3-dichloro-5-methyl-muconate <=> Cl- + 5-chloro-2-methyl-dienelactone (rxn20857; gapfilling)
H2O + 5-chloro-2-methyl-dienelactone => H+ + 5-chloro-2-methyl-maleylacetate (rxn20858; gapfilling)
2,5-dichloro-3-methyl-muconolactone <=> H+ + Cl- + 2-chloro-3-methyl-dienelactone (rxn20859; gapfilling)
2-Chlorophenol + Donor-H2 <=> H+ + Cl- + Phenol + Acceptor (rxn20864; gapfilling)
H+ + 2-chloro-4-fluoromuconate <=> 2-chloro-4-fluoromuconolactone (rxn20871; gapfilling)